Organism: Neisseria gonorrhoeae (strain NCCP11945)

Sub-pathway: menaquinol from 1,4-dihydroxy-2-naphthoate
Step 2 of 2: Ubiquinone/menaquinone biosynthesis C-methyltransferase UbiE, gene ubiE (NGK_0471), UniProt B4RK11, EC 2.1.1.163, 2.1.1.201
  a 2-demethylmenaquinol + S-adenosyl-L-methionine = a menaquinol + S-adenosyl-L-homocysteine + H(+) [RHEA:42640]
  a 2-methoxy-6-(all-trans-polyprenyl)benzene-1,4-diol + S-adenosyl-L-methionine = a 5-methoxy-2-methyl-3-(all-trans-polyprenyl)benzene-1,4-diol + S-adenosyl-L-homocysteine + H(+) [RHEA:28286]
  Evidence for the pathway: by sequence model

Pathway: menaquinone biosynthesis (quinol/quinone metabolism) in Neisseria gonorrhoeae (strain NCCP11945).
